EC 1.5.1.15: methylenetetrahydrofolate dehydrogenase (NAD(+))

Class: Oxidoreductases (EC 1.-.-.-) > Acting on the CH-NH group of donors (EC 1.5.-.-) > With NAD(+) or NADP(+) as acceptor (EC 1.5.1.-)
Reaction catalysed:
- (6R)-5,10-methylene-5,6,7,8-tetrahydrofolate + NAD(+) = (6R)-5,10-methenyltetrahydrofolate + NADH
Rhea reactions: (6R)-5,10-methylene-5,6,7,8-tetrahydrofolate + NAD(+) = (6R)-5,10-methenyltetrahydrofolate + NADH (RHEA:22892)
Cofactors recorded on its proteins: Mg(2+) (9)
Pathways recorded on its proteins:
- One-carbon metabolism; tetrahydrofolate interconversion (6)

Swiss-Prot proteins (12 in 10 organisms):
- Bos taurus (Bovine): MTHFD2 (Q0P5C2)
- Callithrix jacchus (White-tufted-ear marmoset) (Simia Jacchus): MTHFD2L (F6ZFR0)
- Dictyostelium discoideum (Social amoeba): thfA (Q86KU6)
- Drosophila melanogaster (Fruit fly): Nmdmc (Q04448)
- Gallus gallus (Chicken): MTHFD2 (Q5ZKA5)
- Homo sapiens (Human): MTHFD2L (Q9H903), MTHFD2 (P13995)
- Mus musculus (Mouse): Mthfd2l (D3YZG8), Mthfd2 (P18155)
- Rattus norvegicus (Rat): Mthfd2l (D3ZUA0)
- Saccharomyces cerevisiae (strain ATCC 204508 / S288c) (Baker's yeast): MTD1 (Q02046)
- Schizosaccharomyces pombe (strain 972 / ATCC 24843) (Fission yeast): mtd1 (Q9P786)
